Organism: Phenylobacterium zucineum (strain HLK1)

Sub-pathway: L-valine from pyruvate
Step 2 of 4: Ketol-acid reductoisomerase (NADP(+)), gene ilvC (PHZ_c0777), UniProt B4RG67, EC 1.1.1.86
  (2R)-2,3-dihydroxy-3-methylbutanoate + NADP(+) = (2S)-2-acetolactate + NADPH + H(+) [RHEA:22068]
  (2R,3R)-2,3-dihydroxy-3-methylpentanoate + NADP(+) = (S)-2-ethyl-2-hydroxy-3-oxobutanoate + NADPH + H(+) [RHEA:13493]
  Cofactors: Mg(2+)
  Function: Involved in the biosynthesis of branched-chain amino acids (BCAA). Catalyzes an alkyl-migration followed by a ketol-acid reduction of (S)-2-acetolactate (S2AL) to yield (R)-2,3-dihydroxy-isovalerate. In the isomerase reaction, S2AL is rearranged via a Mg-dependent methyl migration to produce 3-hydroxy-3-methyl-2-ketobutyrate (HMKB). In the reductase reaction, this 2-ketoacid undergoes a metal-dependent reduction by NADPH to yield (R)-2,3-dihydroxy-isovalerate.
  Evidence for the pathway: by sequence model

Pathway: L-valine biosynthesis (amino-acid biosynthesis) in Phenylobacterium zucineum (strain HLK1).
